MNXR193596: chloramphenicol 3-O phosphotransferase

Reaction: 3'-O-phospho-chloramphenicol (MNXM1132677) + H(+) (MNXM1) + ADP (MNXM40333) = ATP (MNXM3) + chloramphenicol (MNXM736341)
Mass and charge balanced.
Compounds:
- 3'-O-phospho-chloramphenicol (MNXM1132677; metacycM:CPD-23982), C11H11Cl2N2O8P, charge -2, SMILES O=C(N[C@H](COP(=O)([O-])[O-])[C@H](O)C1=CC=C([N+](=O)[O-])C=C1)C(Cl)Cl
- H(+) (MNXM1; mnx:PROTON), H, charge 1, SMILES [H+]
- ADP (MNXM40333; chebi:456216), C10H12N5O10P2, charge -3, SMILES NC1=NC=NC2=C1N=CN2[C@@H]1O[C@H](COP(=O)([O-])OP(=O)([O-])[O-])[C@@H](O)[C@H]1O
- ATP (MNXM3; chebi:30616), C10H12N5O13P3, charge -4, SMILES NC1=NC=NC2=C1N=CN2[C@@H]1O[C@H](COP(=O)([O-])OP(=O)([O-])OP(=O)([O-])[O-])[C@@H](O)[C@H]1O
- chloramphenicol (MNXM736341; chebi:17698), C11H12Cl2N2O5, charge 0, SMILES O=C(N[C@H](CO)[C@H](O)C1=CC=C([N+](=O)[O-])C=C1)C(Cl)Cl
EC numbers: 2.7.1

The same reaction in each source database:
- MetaCyc RXN-22003 (chloramphenicol 3-O phosphotransferase): ATP + chloramphenicol => ADP + 3'-O-phospho-chloramphenicol + H+
